Ortholog: 2-hydroxy-1,4-benzoxazin-3-one monooxygenase
KEGG ortholog K13226
Symbol: BX5, CYP71C3, CYP71C8
EC: 1.14.14.110

## Reactions catalysed
* HBOA + [Reduced NADPH---hemoprotein reductase] + Oxygen <=> DIBOA + [Oxidized NADPH---hemoprotein reductase] + H2O (R07423)

## Pathways
* Benzoxazinoid biosynthesis (map00402)
* Biosynthesis of various plant secondary metabolites (map00999)
* Metabolic pathways (map01100)
* Biosynthesis of secondary metabolites (map01110)

## Modules
* Benzoxazinoid biosynthesis, indoleglycerol phosphate => DIMBOA-glucoside (M00952)

## Functional classification
* KEGG Orthology (KO) > Brite Hierarchies > Protein families: metabolism > Cytochrome P450
* Enzymes > 1. Oxidoreductases > 1.14  Acting on paired donors, with incorporation or reduction of molecular oxygen > 1.14.14  With reduced flavin or flavoprotein as one donor, and incorporation of one atom of oxygen into the other donor > 1.14.14.110  2-hydroxy-1,4-benzoxazin-3-one monooxygenase
* Cytochrome P450 > Cytochrome P450, plant type > CYP71 family

## References
* Frey M et al. Analysis of a chemical plant defense mechanism in grasses. Science 277:696-9 (1997) PMID:9235894 [CYP71C3]
* Frey M et al. Expression of a cytochrome P450 gene family in maize. Mol Gen Genet 246:100-9 (1995) PMID:7823905
* Nomura T et al. Three genomes differentially contribute to the biosynthesis of benzoxazinones in hexaploid wheat. Proc Natl Acad Sci U S A 102:16490-5 (2005) doi:10.1073/pnas.0505156102
* Nomura T et al. Molecular characterization and chromosomal localization of cytochrome P450 genes involved in the biosynthesis of cyclic hydroxamic acids in hexaploid wheat. Mol Genet Genomics 267:210-7 (2002) PMID:11976964 [CYP71C8]
